Dinoprostone
KEGG drug group DG00448

## Class
Hormonal agent
DG01961  Prostaglandin derivative
DG01959  Prostaglandin E2 derivative

## Members
D00079  Dinoprostone (JAN/USP/INN)  <JP/US>
D03269  Dinoprostone betadex (JAN)

## Comment
ATC code: G02AD02
